Regulon: CueR regulon
Organism: Oceanicola batsensis HTCC2597
Source: RegPrecise 3
Regulator type: Transcription factor
Regulation mode: activator (repressor)
Size: 3 genes in 2 operons
Method: comparative genomics reconstruction; positions are relative to the first gene's start codon
Biological process: Copper resistance
Effector: Copper ion, (Cu+)
Regulator family: MerR
Regulator locus tag: OB2597_09094, OB2597_16492
Regulog: CueR - Rhodobacterales

Regulated operons:
Operon copA-cueR
  Site: ACCCTCCAGTAACTGGAAGCC at -58 (score 4.8)
  copA (OB2597_16487): Copper-translocating P-type ATPase (EC 3.6.3.4)
  cueR (OB2597_16492): Copper-responsive transcriptional regulator, MerR family
Operon copZ
  Site: ACCTTCCAGCGGGGGGAAGCC at -60 (score 5.1)
  copZ (OB2597_16482): Copper chaperone
